Compound: Methylitaconate
KEGG compound C02295
Also called: 2-Methylene-3-methylsuccinate

Properties:
- Formula: C6H8O4
- Exact mass: 144.0423
- Mol weight: 144.13

Reactions:
- Methylitaconate <=> 2,3-Dimethylmaleate (R03070, EC 5.3.3.6)
- 2-Methyleneglutarate <=> Methylitaconate (R03908, EC 5.4.99.4)

Pathways:
- Nicotinate and nicotinamide metabolism (map00760)
- Microbial metabolism in diverse environments (map01120)

Cross-references:
- PubChem: 5351
- ChEBI: 16093
- J-GLOBAL: J1.895.610A
